MNXR163141: Transport of TyrCysThr, Extracellular

Reaction: PMF [side 1] + Tyrosyl-Cysteinyl-Threonine [side 1] = PMF [side 2] + Tyrosyl-Cysteinyl-Threonine [side 2]
Mass and charge balanced. Transport between compartments.
Compounds:
- PMF (MNXM01; mnx:PMF), H, charge 1, SMILES [H+]
- Tyrosyl-Cysteinyl-Threonine (MNXM744963; biggM:tyrcysthr), C16H23N3O6S, charge 0, SMILES C[C@@H](O)[C@@H](NC(=O)[C@H](CS)NC(=O)[C@H](N)CC1=CC=C(O)C=C1)C(=O)O

The same reaction in each source database:
- BiGG TYRCYSTHRt (Transport of TyrCysThr, Extracellular): H+ [cytosol] + Tyrosyl-Cysteinyl-Threonine [cytosol] = H+ [extracellular] + Tyrosyl-Cysteinyl-Threonine [extracellular]
- VMH TYRCYSTHRt: h [extracellular] + Tyrosyl-Cysteinyl-Threonine [extracellular] => h [cytosol] + Tyrosyl-Cysteinyl-Threonine [cytosol]
